Thiamine metabolism in an organism that the file does not name
Subsystem of OptFlux repository model iCM925, a genome-scale metabolic model of an organism that the file does not name. It holds 8 reactions and 8 genes.

- atp + thm → amp + h + thmpp in the cytoplasm. Thiamine diphosphokinase (EC 2.7.6.2), encoded by Cbei_1154.
- h2o + thmpp → h + pi + thmmp in the cytoplasm. Thiamin pyrophosphatase (EC 3.6.1, 3.6.1.-, 3.6.1.15), encoded by Cbei_0356.
- atp + thmmp → adp + thmpp in the cytoplasm. Thiamine-phosphate kinase (EC 2.7.4.16), encoded by Cbei_0355.
- h2o + thm → 4ahmmp + 4mhetz + h in the cytoplasm. Thiaminase (EC 3.5.99.2), encoded by Cbei_2088.
- 4ahmmp + atp → 4ampm + adp + h in the cytoplasm. Hydroxymethylpyrimidine kinase (ATP) (EC 2.7.1.49), encoded by Cbei_4490.
- 4ampm + atp → 2mahmp + adp in the cytoplasm. Phosphomethylpyrimidine kinase (EC 2.7.4.7), encoded by Cbei_4490.
- 2mahmp + 4mpetz + h → ppi + thmmp in the cytoplasm. Thiamine-phosphate diphosphorylase (EC 2.5.1.3), encoded by Cbei_0648 or Cbei_4487.
- 4mhetz + atp → 4mpetz + adp + h in the cytoplasm. Hydroxyethylthiazole kinase (EC 2.7.1.50), encoded by Cbei_4488.